A compound

Properties:
* Formula: C12H5Cl5
* Exact mass: 323.8834
* Mol weight: 326.42

Pathways:
* Dioxin degradation (map00621)

Classification:
* Endocrine disrupting compounds > Dioxins and dioxin-like compounds > Mono-ortho PCBs

The compound described above: 2,3,4,3',4'-Pentachlorobiphenyl
KEGG compound C18116
Also called: PCB 105

Cross-references:
* CAS: 32598-14-4
* PubChem: 96024333
* ChEBI: 81518
* NIKKAJI: J70.043F
